Surf1 (MGI:MGI:98443)
GO-CAM causal activity model. Organism: Mus musculus.

Annotated activities:
- Surf1 acts in mitochondrial respiratory chain complex IV assembly [mutant phenotype: PMID 12566387]
Other statements:
- Surf1 (located in mitochondrion (part of brain)) [high throughput direct assay: PMID 14651853]
- Surf1 (located in mitochondrion (part of liver)) [high throughput direct assay: PMID 14651853]
- Surf1 (located in mitochondrion (part of metanephros)) [high throughput direct assay: PMID 14651853]
- Surf1 (located in mitochondrion) [high throughput direct assay: PMID 18614015]